Pathway figure: Normal insulin signaling
Paper: Flavonoids and Insulin-Resistance: From Molecular Evidences to Clinical Trials. Benedetta Russo, et al. Int J Mol Sci. 2019 May;20(9):2061. PMC6539502, F1
Automatic matches of the figure's words to Mus musculus gene names (unchecked): ras, Foxo1, Apk

Caption: Normal insulin signaling. Insulin binds to the insulin receptor (IR) inducing a conformational change and a rapid autophosphorylation of IR leading to the recruitment and phosphorylation of receptor substrates such as insulin receptor substrate (IRS) and Shc proteins. Shc proteins activate the Ras/mitogen-activated protein kinase (MAPK), whereas IRS proteins mostly activates the phosphoinositide 3-kinase (PI3K)/Akt pathway by recruiting and activating PI3K. In the skeletal muscle and adipose tissue, the PI3K/Akt pathway induces AMP-activated protein kinase (AMPK) phosphorylation and the expression of the glucose transporter type 4 (GLUT4) and its translocation from intracellular vesicles to the cell membrane promoting the uptake of glucose. In the liver, the PI3K/Akt pathway inhibits the expression of phosphoenol pyruvate carboxykinase (PEPCK), and glucose-6-phosphatase (G6P) suppresses gluconeogenesis and activates glucokinase (GK) and glycogen synthase kinase (GSK), promoting glycogen synthesis. Arrow stimulates, T bar inhibits
